Hmga2 (MGI:MGI:101761)
Organism: Mus musculus
Type: Gene Ontology causal activity model

Annotated activities:
- Hmga2 has DNA-binding transcription activator activity, RNA polymerase II-specific; input Ccnb2 [PMID 19223528]
- Hmga2 has minor groove of adenine-thymine-rich DNA binding [PMID 16109425]
- Hmga2 acts causally upstream of or within negative regulation of astrocyte differentiation [PMID 18640244]
- Hmga2 acts causally upstream of or within positive regulation of epithelial cell proliferation involved in lung morphogenesis [PMID 24661562]
- Hmga2 acts causally upstream of or within somatic stem cell population maintenance (occurs in telencephalon; acts on population of neural stem cell) [PMID 18957199]
- Hmga2 acts causally upstream of or within fat pad development (results in development of abdominal fat pad) [PMID 10742101]
- Hmga2 acts causally upstream of or within lung epithelium development (occurs in lung) [PMID 24661562]
- Hmga2 acts causally upstream of or within adrenal gland development (results in development of adrenal gland) [PMID 7958830]
- Hmga2 acts causally upstream of or within regulation of growth hormone secretion [PMID 504232]
- Hmga2 acts causally upstream of or within somatic stem cell population maintenance (occurs in gut; acts on population of neural stem cell) [PMID 18957199]
- Hmga2 acts causally upstream of or within male gonad development (results in development of testis) [PMID 7958830]
- Hmga2 acts causally upstream of or within positive regulation of stem cell proliferation [PMID 18957199]
- Hmga2 acts causally upstream of or within cell proliferation in forebrain (occurs in brain subventricular zone; acts on population of neural stem cell) [PMID 18957199]
- Hmga2 acts causally upstream of or within positive regulation of cell population proliferation (occurs in myenteric nerve plexus) [PMID 18957199]
- Hmga2 acts causally upstream of or within adipose tissue development (results in development of adipose tissue) [PMID 7958830]
- Hmga2 acts causally upstream of or within cell proliferation in forebrain (occurs in brain ventricular layer; acts on population of neural stem cell) [PMID 18957199]
- Hmga2 acts causally upstream of or within pituitary gland development (results in development of pituitary gland) [PMID 504232]
- Hmga2 acts causally upstream of or within positive regulation of cell population proliferation [PMID 7651535]
- Hmga2 acts causally upstream of or within positive regulation of multicellular organism growth [MGI:MGI:61256]
- Hmga2 acts causally upstream of or within negative regulation of Wnt signaling pathway [PMID 24661562]
- Hmga2 acts causally upstream of or within regulation of peptide hormone secretion [PMID 504232]
- Hmga2 acts causally upstream of or within epithelial tube branching involved in lung morphogenesis (occurs in lung) [PMID 24661562]
- Hmga2 acts causally upstream of or within positive regulation of transcription by RNA polymerase II (input Gata6) [PMID 24661562]
- Hmga2 acts causally upstream of or within spermatogenesis (occurs in testis) [PMID 12032866]
- Hmga2 has protein binding; input Nek2 [PMID 14668482]
Other statements:
- Hmga2 (located in nuclear chromosome) [PMID 11555636]
- Hmga2 (located in nucleus (part of spermatid; part of testis)) [PMID 12032866]
- Hmga2 (located in nucleus (part of spermatid; part of testis)) [PMID 14668482]
- Hmga2 (located in nucleus (part of spermatogonium; part of testis)) [PMID 12032866]
- Hmga2 (located in nucleus (part of testis; part of Sertoli cell)) [PMID 12032866]
- Hmga2 (located in nucleus (part of testis; part of spermatocyte)) [PMID 12032866]
- Hmga2 (located in nucleus (part of testis; part of spermatocyte)) [PMID 14668482]
- Hmga2 (located in nucleus) [PMID 17305714]